D-Serine
Organism: Mus musculus

Receptors in cell-cell communication lists:
Grin1 (Glutamate receptor ionotropic, NMDA 1): listed by MEBOCOST; metabolite receptor; PMID 28262924
Grin2a (Glutamate receptor ionotropic, NMDA 2A): listed by MEBOCOST; metabolite receptor
Grin2b (Glutamate receptor ionotropic, NMDA 2B): listed by MEBOCOST; metabolite receptor
Grin2c (Glutamate receptor ionotropic, NMDA 2C): listed by MEBOCOST; metabolite receptor
Grin2d (Glutamate receptor ionotropic, NMDA 2D): listed by MEBOCOST; metabolite receptor